A KEGG ortholog group

## Functional classification
KEGG Orthology (KO) > Brite Hierarchies > Protein families: metabolism > Lipopolysaccharide biosynthesis proteins
Lipopolysaccharide biosynthesis proteins > Core region

The ortholog described above: heptosyltransferase I
KEGG ortholog K12982
Symbol: opsX
EC: 2.4.-.-

## Cross-references
COG: COG0859
CAZy: GT9

## References
Gronow S et al. OpsX from Haemophilus influenzae represents a novel type of heptosyltransferase I in lipopolysaccharide biosynthesis. J Bacteriol 187:6242-7 (2005) PMID:16109967
